Target: GNRH1
Organism: Homo sapiens
Identifier: P01148
Protein name: Progonadoliberin-1

Regulation collected from pathway and interaction resources:
- POU3F2 (POU domain, class 3, transcription factor 2) activates GNRH1 [SPIKE; PMID 15561800]
- OTX2 (Homeobox protein OTX2) induces transcription of GNRH1 [ExTRI, NTNU.Curated; PMID 19965921, 22761896]
- PGR (Progesterone receptor) induces transcription of GNRH1 [ExTRI, NTNU.Curated; PMID 15562029, 8734471]
- POU2F1 (POU domain, class 2, transcription factor 1) induces transcription of GNRH1 [GEREDB, JASPAR, RegNetwork, TRED, TRRUST, DoRothEA confidence A; PMID 15138251, 15319450]
- IRF2BPL (Probable E3 ubiquitin-protein ligase IRF2BPL) induces transcription of GNRH1 [GOA, SIGNOR; PMID 17627301]
- NF1 (Neurofibromin) regulates transcription of GNRH1 [TRRUST; PMID 15319450]
- PITX1 (Pituitary homeobox 1) represses transcription of GNRH1 [SIGNOR, TRRUST, DoRothEA confidence D; PMID 19106114]
- PITX2 (Pituitary homeobox 2) represses transcription of GNRH1 [SIGNOR, TRRUST, DoRothEA confidence D; PMID 19106114]
- POU3F1 (POU domain, class 3, transcription factor 1) induces transcription of GNRH1 [GEREDB, JASPAR, RegNetwork, TRED, TRRUST, DoRothEA confidence A; PMID 9032292]
- POU3F2 (POU domain, class 3, transcription factor 2) induces transcription of GNRH1 [JASPAR, RegNetwork, SIGNOR, TRED, TRRUST, DoRothEA confidence A; PMID 11875100]
- SP1 (Transcription factor Sp1) induces transcription of GNRH1 [TFactS; PMID 16139796]
- Transcription factors without a cited paper, each induces transcription of GNRH1: GATA4, SP3 [TFactS]
- Transcription factors without a cited paper, each represses transcription of GNRH1: MEF2A [TFactS]
- Small molecules without a cited paper, each acts on GNRH1: 5311128, 657181 [CancerDrugsDB]

Intercellular roles and location: extracellular, intracellular, ligand, secreted